L-phenylalanine biosynthesis in Escherichia coli O157:H7

Class: Amino-acid biosynthesis

Sub-pathway: phenylpyruvate from prephenate
Step 1 of 1: Bifunctional chorismate mutase/prephenate dehydratase, gene pheA (Z3891), UniProt P0A9J9, EC 5.4.99.5, 4.2.1.51
  chorismate = prephenate [RHEA:13897]
  prephenate + H(+) = 3-phenylpyruvate + CO2 + H2O [RHEA:21648]
  Location: Cytoplasm
  Evidence for the pathway: by similarity
